Pathway figure: TREM-1 in Neuroinflammation and neurodegeneration in SAH: (A) TREM-1 is activated through ischemic triggers, leading to the downstream activation of CARD9 and PAD4 pathways in neutrophils
Paper: Triggering Receptor Expressed on Myeloid Cells-1 (TREM-1) in Inflammation and Disease: Mechanisms, Therapeutic Potential, and Future Directions. Neerja Trivedi, et al. Int J Mol Sci. 2025 Nov;26(21). PMC12608911, F4
Text mining of the figure suggests these Homo sapiens genes: TREM1, SPINK5, TYROBP, ELK3, EPHB1, SLC6A2, SYK, PADI4, ACSM3, IL1A, IL1B, IL6

Caption: Role of TREM-1 in Neuroinflammation and neurodegeneration in SAH: (A) TREM-1 is activated through ischemic triggers, leading to the downstream activation of CARD9 and PAD4 pathways in neutrophils. Activated neutrophils create NETs, which further exacerbate neuroinflammation and cause secondary neuronal injury. (B) Ischemic triggers lead to activation of microglia, producing excessive proinflammatory cytokines, which subsequently impair BBB permeability, infiltration of peripheral immune cells and endothelial dysfunction, a major cause of neurodegeneration
